glycerol-3-phosphate shuttle

Organism: Arabidopsis thaliana
Source: AraCyc 15.0

Identifier: PWY-6118
Synonyms: G3P shuttle; glycerol-3-P shuttle
Pathway class: Other
Linked pathways: glycerone phosphate -> glycolysis I (from glucose 6-phosphate)
Evidence: experimental
References: PMID 18599644, 16415206

Summary:
The rates of oxidation and reduction of NAD and NADH must be balanced for the continuation of both catabolism and anabolism. NADH, produced in the cytosol during glycolysis, need to be oxidized to NAD+. The net NADH oxidation process in the cell occurs primarily via mitochondrial respiration. However, NADH cannot traverse the inner mitochondrial membrane [PMID 16661409]. Therefore, cytosolic reducing equivalents must be transferred to the mitochondria through metabolite shuttles that operate between the two compartments.

One such shuttle is the glycerol-3-phosphate shuttle (G3P shuttle). This shuttle involves the combined actions of a cytoplasmic glycerol-3-phosphate dehydrogenase (NAD+) (EC 1.1.1.8) and a FAD-dependent mitochondrial glycerol-3-phosphate dehydrogenase (EC 1.1.5.3). The cytosolic enzyme consumes NADH during the conversion of dihydroxyacetone phosphate to sn-glycerol-3-phosphate, which can pass through the permeable mitochondrial outer membrane. sn-glycerol-3-phosphate is then reoxidized to dihydroxyacetone phosphate at the outer surface of the inner mitochondrial membrane by the mitochondrial FAD-dependent enzyme, which donates the electrons to the mitochondrial quinone pool. The dihydroxyacetone phosphate is subsequently channeled back to the cytosol. The shuttle operates in yeast, animals and plants [PMID 16415206].

Reactions in order:
1. glycerone phosphate + NADH + H+ => NAD+ + sn-glycerol 3-phosphate (EC 1.1.1.8; 1.1.1.8-RXN)
   enzyme: glycerol-3-phosphate dehydrogenase (NAD+), encoded by AT3G07690.1; evidence: computational
   enzyme: glycerol-3-phosphate dehydrogenase (NAD+), encoded by AT2G41540.1; evidence: computational, experimental, PMID 16415206
   enzyme: glycerol-3-phosphate dehydrogenase (NAD+), encoded by GPDHp (AT5G40610.1); Km glycerone phosphate 13 µM; located in chloroplast; evidence: computational, experimental. Note: The pH optimum for the dehydrogenase (reverse) reaction is 10.8. At this pH, the enzyme's dehydrogenase activity was only 0.1 µkat·min–1·mg–1 protein and no activity was detected at physiologically relevant pHs. Therefore, this enzyme is unlikely to catalyze the formation of DHAP from glycerol-3-phosphate.
   enzyme: glycerol-3-phosphate dehydrogenase (NAD-dependent), encoded by AT2G41540.1; evidence: experimental, PMID 16415206
   enzyme: glycerol-3-phosphate dehydrogenase (NAD+), encoded by SFD1 (AT2G40690.1); located in chloroplast membrane; evidence: author statement, computational, experimental, PMID 14729910
   follows step 2
2. an electron-transfer quinone + sn-glycerol 3-phosphate [in] => an electron-transfer quinol + glycerone phosphate [in] (EC 1.1.5.3; RXN-15745)
   enzyme: glycerol-3-phosphate dehydrogenase, encoded by SDP6 (AT3G10370.1); located in mitochondrion; evidence: computational

Genes (5): AT3G07690, GPDHC1, GPDHp, GLY1, SDP6
